MNXR152612: 3-Hydroxyacyl ACP:CoA Transacylase

Reaction: (R)-3-hydroxy-cis-myristol-7-eoyl-[acyl-carrier protein] + CoA = (R)-3-hydroxy-cis-myristol-7-eoyl-CoA + ACP
Not balanced or not checked.

The same reaction in each source database:
- ModelSEED rxn12756 (3-Hydroxyacyl ACP:CoA Transacylase; 3HAACOAT141): CoA + H+ + (R)-3-hydroxy-cis-myristol-7-eoyl-[acyl-carrier protein] = ACP + (R)-3-hydroxy-cis-myristol-7-eoyl-CoA
